Pathway figure: Inhibition of 5-lipoxygenase derived leukotrienes and hemiketals as a novel anti-inflammatory mechanism of urolithins
Paper: Inhibition of 5-lipoxygenase derived leukotrienes and hemiketals as a novel anti-inflammatory mechanism of urolithins. Juan Antonio Giménez-Bastida, et al. Mol Nutr Food Res. ;64(11):e2000129-e2000129. PMC7297467, F1

Caption: Key reactions in the biosynthesis of eicosanoids by 5-lipoxygenase (5-LOX) and cyclooxygenase-2 (COX-2). Arachidonic acid (AA) is the common substrate for the synthesis of PGs (COX-2 pathway) and LTs (5-LOX pathway). In the 5-LOX/COX-2 crossover pathway, both enzymes act sequentially to synthesize HKE2 and HKD2 as final products.
